Transcription factor: br (broad)
Species: Drosophila melanogaster
Database: DroID transcription factor to gene interactions

Targets from REDfly-18-JAN-11 (4):
Ddc, Eig71Eg, Hsp23, Sgs4
